Reaction: UDP + Hyp(4-b1)Ara(2-b1)Ara[(2-b1)Ara](3-a1)Gal = UDP-alpha-D-galactose + Hyp(4-b1)Ara(2-b1)Ara(2-b1)Ara
Not balanced or not checked.
Compounds:
- UDP (MNXM1102128; chebi:58223), C9H11N2O12P2, charge -3, SMILES O=C1C=CN([C@@H]2O[C@H](COP(=O)([O-])OP(=O)([O-])[O-])[C@@H](O)[C@H]2O)C(=O)N1
- Hyp(4-b1)Ara(2-b1)Ara[(2-b1)Ara](3-a1)Gal (MNXM149076; biggM:4hproaraara_ara_gal)
- UDP-alpha-D-galactose (MNXM1104754; chebi:66914), C15H22N2O17P2, charge -2, SMILES O=C1C=CN([C@@H]2O[C@H](COP(=O)([O-])OP(=O)([O-])O[C@H]3O[C@H](CO)[C@H](O)[C@H](O)[C@H]3O)[C@@H](O)[C@H]2O)C(=O)N1
- Hyp(4-b1)Ara(2-b1)Ara(2-b1)Ara (MNXM147486; biggM:4hproaraaraara)

The same reaction in each source database:
- BiGG: UDP C9H11N2O12P2 + Hyp(4-b1)Ara(2-b1)Ara[(2-b1)Ara](3-a1)Gal = UDPgalactose + Hyp(4-b1)Ara(2-b1)Ara(2-b1)Ara
- ModelSEED: UDP-galactose + Hyp(4-b1)Ara(2-b1)Ara(2-b1)Ara = UDP + Hyp(4-b1)Ara(2-b1)Ara[(2-b1)Ara](3-a1)Gal

Names: UDP-galactose:O-glycan 1,3-alpha-D-galactosyltransferase (4hproaraara(ara)gal); R_A3GALT5

Source identifiers: BiGG A3GALT5, ModelSEED rxn35331
MetaNetX MNXR180913
